EC 3.1.1.104: 5-phospho-D-xylono-1,4-lactonase (BRENDA)

Protein in Mycoplasmopsis synoviae: MS53_0025 (Q4A724) [Korczynska 2014]
Natural substrates and products in Mycoplasmopsis synoviae: D-xylono-1,4-lactone 5-phosphate + H2O -> 5-phospho-D-xylonate [Korczynska 2014]; L-arabino-1,4-lactone 5-phosphate + H2O -> 5-phospho-L-arabinate [Korczynska 2014]; enzyme shows a preference of C2 (R)- and C3 (R)-enantiomers. Enzyme is unable to hydrolyze simple 1,4- or 1,5-lactones, or to hydrolyze N-acyl homoserine lactones [Korczynska 2014]
KM in Mycoplasmopsis synoviae: 0.3 mM for L-arabino-1,4-lactone 5-phosphate (wild-type, pH 8.3, temperature not specified in the publication) [Korczynska 2014]; 0.5 mM for D-xylono-1,4-lactone 5-phosphate (wild-type, pH 8.3, temperature not specified in the publication) [Korczynska 2014]; 0.7 mM for D-xylono-1,4-lactone 5-phosphate (mutant E34Q, pH 8.3, temperature not specified in the publication) [Korczynska 2014]; 0.75 mM for L-arabino-1,4-lactone 5-phosphate (mutant K29A, pH 8.3, temperature not specified in the publication) [Korczynska 2014]; 0.83 mM for L-arabino-1,4-lactone 5-phosphate (mutant H100N, pH 8.3, temperature not specified in the publication) [Korczynska 2014]; 1.4 mM for D-xylono-1,4-lactone 5-phosphate (mutant K29A, pH 8.3, temperature not specified in the publication) [Korczynska 2014]; 1.8 mM for L-arabino-1,4-lactone 5-phosphate (mutant E34Q, pH 8.3, temperature not specified in the publication) [Korczynska 2014]; 2.7 mM for D-xylono-1,4-lactone 5-phosphate (mutant H100N, pH 8.3, temperature not specified in the publication) [Korczynska 2014]
kcat in Mycoplasmopsis synoviae: 0.42 s-1 for L-arabino-1,4-lactone 5-phosphate (mutant K29A, pH 8.3, temperature not specified in the publication) [Korczynska 2014]; 0.58 s-1 for L-arabino-1,4-lactone 5-phosphate (mutant E34Q, pH 8.3, temperature not specified in the publication) [Korczynska 2014]; 0.64 s-1 for L-arabino-1,4-lactone 5-phosphate (mutant H100N, pH 8.3, temperature not specified in the publication) [Korczynska 2014]; 0.9 s-1 for D-xylono-1,4-lactone 5-phosphate (mutant E34Q, pH 8.3, temperature not specified in the publication) [Korczynska 2014]; 1.1 s-1 for D-xylono-1,4-lactone 5-phosphate (mutant K29A, pH 8.3, temperature not specified in the publication) [Korczynska 2014]; 6 s-1 for D-xylono-1,4-lactone 5-phosphate (mutant H100N, pH 8.3, temperature not specified in the publication) [Korczynska 2014]; 6.7 s-1 for L-arabino-1,4-lactone 5-phosphate (wild-type, pH 8.3, temperature not specified in the publication) [Korczynska 2014]; 23.4 s-1 for D-xylono-1,4-lactone 5-phosphate (wild-type, pH 8.3, temperature not specified in the publication) [Korczynska 2014]
kcat/KM in Mycoplasmopsis synoviae: 0.22 mM-1 s-1 for D-xylono-1,4-lactone 5-phosphate (mutant H100N, pH 8.3, temperature not specified in the publication) [Korczynska 2014]; 0.32 mM-1 s-1 for L-arabino-1,4-lactone 5-phosphate (mutant E34Q, pH 8.3, temperature not specified in the publication) [Korczynska 2014]; 0.56 mM-1 s-1 for L-arabino-1,4-lactone 5-phosphate (mutant K29A, pH 8.3, temperature not specified in the publication) [Korczynska 2014]; 0.77 mM-1 s-1 for L-arabino-1,4-lactone 5-phosphate (mutant H100N, pH 8.3, temperature not specified in the publication) [Korczynska 2014]; 0.79 mM-1 s-1 for D-xylono-1,4-lactone 5-phosphate (mutant K29A, pH 8.3, temperature not specified in the publication) [Korczynska 2014]; 1.3 mM-1 s-1 for D-xylono-1,4-lactone 5-phosphate (mutant E34Q, pH 8.3, temperature not specified in the publication) [Korczynska 2014]; 22 mM-1 s-1 for L-arabino-1,4-lactone 5-phosphate (wild-type, pH 8.3, temperature not specified in the publication) [Korczynska 2014]; 47 mM-1 s-1 for D-xylono-1,4-lactone 5-phosphate (wild-type, pH 8.3, temperature not specified in the publication) [Korczynska 2014]
Variants in Mycoplasmopsis synoviae: E34Q (mutation does not change the substrate profile, but the catalytic rates are reduced) [Korczynska 2014]; H100N (mutation does not change the substrate profile, but the catalytic rates are reduced) [Korczynska 2014]; K29A (mutation does not change the substrate profile, but the catalytic rates are reduced) [Korczynska 2014]
Crystal structure in Mycoplasmopsis synoviae: structure to 2.06 A resolution. The protein adopts a typical amidohydrolase (beta/alpha)8-fold and contains a binuclear zinc center located at the C-terminal end of the beta-barrel. A phosphate molecule bound in the active site shows hydrogen bonds to residues Lys217, Lys244, Tyr245, Arg275, and Tyr278 [Korczynska 2014]
Cloning in Mycoplasmopsis synoviae: expression in Escherichia coli [Korczynska 2014]
Names used in Mycoplasmopsis synoviae: MS53_0025 [Korczynska 2014]

Protein in Mycoplasmopsis agalactiae: MAG6390 (A5IZ80) [Korczynska 2014]
Natural substrates and products in Mycoplasmopsis agalactiae: D-xylono-1,4-lactone 5-phosphate + H2O -> 5-phospho-D-xylonate [Korczynska 2014]; L-arabino-1,4-lactone 5-phosphate + H2O -> 5-phospho-L-arabinate [Korczynska 2014]; enzyme shows a preference of C2 (R)- and C3 (R)-enantiomers. Enzyme is unable to hydrolyze simple 1,4- or 1,5-lactones, or to hydrolyze N-acyl homoserine lactones [Korczynska 2014]
KM in Mycoplasmopsis agalactiae: 0.66 mM for L-arabino-1,4-lactone 5-phosphate (wild-type, pH 8.3, temperature not specified in the publication) [Korczynska 2014]; 0.9 mM for D-xylono-1,4-lactone 5-phosphate (wild-type, pH 8.3, temperature not specified in the publication) [Korczynska 2014]
kcat in Mycoplasmopsis agalactiae: 8.7 s-1 for L-arabino-1,4-lactone 5-phosphate (wild-type, pH 8.3, temperature not specified in the publication) [Korczynska 2014]; 51 s-1 for D-xylono-1,4-lactone 5-phosphate (wild-type, pH 8.3, temperature not specified in the publication) [Korczynska 2014]
kcat/KM in Mycoplasmopsis agalactiae: 13 mM-1 s-1 for L-arabino-1,4-lactone 5-phosphate (wild-type, pH 8.3, temperature not specified in the publication) [Korczynska 2014]; 57 mM-1 s-1 for D-xylono-1,4-lactone 5-phosphate (wild-type, pH 8.3, temperature not specified in the publication) [Korczynska 2014]
Cloning in Mycoplasmopsis agalactiae: expression in Escherichia coli [Korczynska 2014]
Names used in Mycoplasmopsis agalactiae: MAG_6390 [Korczynska 2014]

Protein in Mycoplasmopsis agalactiae PG2: MAG6390 (A5IZ80) [Korczynska 2014]
Natural substrates and products in Mycoplasmopsis agalactiae PG2: D-xylono-1,4-lactone 5-phosphate + H2O -> 5-phospho-D-xylonate [Korczynska 2014]; L-arabino-1,4-lactone 5-phosphate + H2O -> 5-phospho-L-arabinate [Korczynska 2014]; enzyme shows a preference of C2 (R)- and C3 (R)-enantiomers. Enzyme is unable to hydrolyze simple 1,4- or 1,5-lactones, or to hydrolyze N-acyl homoserine lactones [Korczynska 2014]

Protein in Mycoplasmopsis synoviae 53: MS53_0025 (Q4A724) [Korczynska 2014]
Natural substrates and products in Mycoplasmopsis synoviae 53: D-xylono-1,4-lactone 5-phosphate + H2O -> 5-phospho-D-xylonate [Korczynska 2014]; L-arabino-1,4-lactone 5-phosphate + H2O -> 5-phospho-L-arabinate [Korczynska 2014]; enzyme shows a preference of C2 (R)- and C3 (R)-enantiomers. Enzyme is unable to hydrolyze simple 1,4- or 1,5-lactones, or to hydrolyze N-acyl homoserine lactones [Korczynska 2014]

References:
[Korczynska 2014] Korczynska, M.; Xiang, D.; Zhang, Z.; Xu, C.; Narindoshvili, T.; Kamat, S.; Williams, H.; Chang, S.; Kolb, P.; Hillerich, B.; Sauder, J.; Burley, S.; Almo, S.; Swaminathan, S.; Shoichet, B.; Raushel, F. Functional annotation and structural characterization of a novel lactonase hydrolyzing D-xylono-1,4-lactone-5-phosphate and L-arabino-1,4-lactone-5-phosphate (2014), Biochemistry, 53, 4727-4738 .